MNXR113928: cyclohexane-1-carbonyl-CoA:electron transfer flavoprotein oxidoreductase

Reaction: Reduced electron-transferring flavoprotein + cyclohex-1-ene-1-carbonyl-CoA = Electron-transferring flavoprotein + cyclohexane-1-carbonyl-CoA
Not balanced or not checked.
Compounds:
- Reduced electron-transferring flavoprotein (MNXM162270; keggC:C04570)
- cyclohex-1-ene-1-carbonyl-CoA (MNXM3956; chebi:76270), C28H40N7O17P3S, charge -4, SMILES CC(C)(COP(=O)([O-])OP(=O)([O-])OC[C@H]1O[C@@H](N2C=NC3=C2N=CN=C3N)[C@H](O)[C@@H]1OP(=O)([O-])[O-])[C@@H](O)C(=O)NCCC(=O)NCCSC(=O)C1=CCCCC1
- Electron-transferring flavoprotein (MNXM2228; keggC:C04253)
- cyclohexane-1-carbonyl-CoA (MNXM5111; chebi:76271), C28H42N7O17P3S, charge -4, SMILES CC(C)(COP(=O)([O-])OP(=O)([O-])OC[C@H]1O[C@@H](N2C=NC3=C2N=CN=C3N)[C@H](O)[C@@H]1OP(=O)([O-])[O-])[C@@H](O)C(=O)NCCC(=O)NCCSC(=O)C1CCCCC1
EC numbers: 1.3.8.11 (cyclohexane-1-carbonyl-CoA dehydrogenase (electron-transfer flavoprotein))

The same reaction in each source database:
- KEGG R10601 (cyclohexane-1-carbonyl-CoA:electron transfer flavoprotein oxidoreductase): Cyclohexane-1-carbonyl-CoA + Electron-transferring flavoprotein <=> Cyclohex-1-ene-1-carbonyl-CoA + Reduced electron-transferring flavoprotein
- ModelSEED rxn40353 (cyclohexane-1-carbonyl-CoA:electron transfer flavoprotein oxidoreductase): Cyclohexane-1-carboxyl-CoA + Electron-transferring flavoprotein = Cyclohex-1-ene-1-carboxyl-CoA + Reduced electron-transferring flavoprotein
